Zierdtviridae DNA helicase
KEGG ortholog K26929
